DGLUCY (chromosome 14 open reading frame 159)
Signalling relations curated in SPIKE. Organism: Homo sapiens.

- Upstream: MYC inhibits (-) DGLUCY by transcription regulation. MYC putative target genes [Zeller 2006, PMID 17093053]